PIGF, phosphatidylinositol glycan anchor biosynthesis, class F (Homo sapiens)

Lipid-related gene in the LIPID MAPS Proteome Database (LMP002127). Gene ID 5281. UniProt Q07326.

Synonyms: -
Alternate names: phosphatidylinositol-glycan biosynthesis class F protein; PIG-F; GPI11 homolog
Map Location: 2p21-p16
Summary: This gene encodes a protein involved in glycosylphosphatidylinositol (GPI)-anchor biosynthesis. The GPI-anchor, a glycolipid containing three mannose molecules in its core backbone, is found on many blood cells where it serves to anchor proteins to the cell surface. The encoded protein and another GPI synthesis protein, PIGO, function in the transfer of ethanolaminephosphate to the third mannose in GPI. Alternatively spliced transcript variants encoding different isoforms have been described. [provided by RefSeq, Jul 2008]
Function: Involved in GPI-anchor biosynthesis through the transfer of ethanolamine phosphate to the third mannose of GPI.
Pathway: Glycolipid biosynthesis; glycosylphosphatidylinositol- anchor biosynthesis.
Similarity: Belongs to the PIGF family.
Subcellular Location: Endoplasmic reticulum membrane {ECO
Subunit: Forms a complex with PIGG and PIGO. PIGF is required to stabilize PIGG and PIGO.
KEGG pathways: Glycosylphosphatidylinositol(GPI)-anchor biosynthesis
Reactome pathways: Synthesis of glycosylphosphatidylinositol (GPI)
GO function: ethanolaminephosphotransferase activity (TAS)
GO process: cellular protein metabolic process (TAS); C-terminal protein lipidation (TAS); GPI anchor biosynthetic process (ISS); post-translational protein modification (TAS); preassembly of GPI anchor in ER membrane (TAS)
GO component: endoplasmic reticulum membrane (ISS); integral component of membrane (IEA)
Domains: GPI biosynthesis protein Pig-F